Reaction: 1-Naphthylacetyl-alpha-hydroxyglycine <-> Glyoxylate + 1-Naphthaleneacetamide (SABIO-RK)

Burkholderia cepacia: ureidoglycolate lyase (EC 4.3.2.3), Bcep18194_B0137 (Q39BA7). Source: Catalysis, stereochemistry, and inhibition of ureidoglycolate lyase (PMID 14506266).
  1-Naphthylacetyl-alpha-hydroxyglycine => 1-Naphthaleneacetamide + Glyoxylate; rate law Michaelis-Menten; pH 7, 30 °C; Vmax 0.007 ± 0.0001667 mol s^-1 g^-1, Vmax/Km(1-Naphthylacetyl-alpha-hydroxyglycine) 0.0002167 l g^-1 s^-1, Km(1-Naphthylacetyl-alpha-hydroxyglycine) 3e-05 ± 3e-06 M